# methaneselenol:NADP+ oxidoreductase
KEGG reaction R09372

## Equation
2 NADPH + 2 H+ + Methylselenic acid <=> 2 NADP+ + 2 H2O + Methaneselenol

## Compounds
* H2O (C00001, H2O)
* NADPH (C00005, C21H30N7O17P3)
* NADP+ (C00006, C21H29N7O17P3)
* H+ (C00080, H)
* Methaneselenol (C05703, CH4Se)
* Methylselenic acid (C18902, CH4O2Se)

## Substrate-product pairs
* NADPH / NADP+ (RC00001)
* Methaneselenol / Methylselenic acid (RC02518)

## Pathways
* Selenocompound metabolism (map00450)

## Enzymes
* thioredoxin-disulfide reductase (NADPH) (EC 1.8.1.9)

## Orthologs
* thioredoxin reductase (NADPH) (trxB, TRR, K00384): human TXNRD2, TXNRD3, TXNRD1; budding yeast TRR1, TRR2; Arabidopsis NTRA, NTRC, NTRB; E. coli trxB
* thioredoxin reductase (NADPH) (TXNRD, K22182): human TXNRD2, TXNRD3, TXNRD1
